Crosstalk between TCSCs and immune cells
Crosstalk between thyroid CSCs and immune cells: basic principles and clinical implications. Xiaoxiao Li, et al. Front Immunol. 2024;15(NA). PMC11703838, F5

Crosstalk between TCSCs and immune cells. (A) TCSCs release immunomodulatory substances (CCL2, CCL15, and CSF 1) and metabolites (e.g., lactate) that promote macrophage recruitment and M2-like TAM polarization. TCSCs can also avoid being phagocytosed by macrophages by expressing CD47. TAM secretes wnt1 and wnt3a, which promote TCSCs’ ability to proliferate. (B) TCSCs release SCF to attract c-kit-expressing MCs into the TME, while MCs emit TNF-α, IL-6, and IL-8 to support TCSCs’ self-renewal ability, stem cell markers, and the EMT process for TC invasion and development. (C) TCSCs evade recognition and attack by CD8 + T lymphocytes either through immune checkpoints (MHC-I and PD-L1) or by secreting SIGLEC15. The acetylcholine produced by nerves acts on TCSCs to up-regulate the expression of PD-L1 and further inhibits the function of CD8+ T cells by competing for nutrients and the accumulation of metabolites, thereby promoting the self-renewal and immune escape of TCSCs. (D) Metabolites from TCSCs serve as substrates to increase CAF’s TCA cycling activity, which effectively sustains TCSCs’ high energy flux absorption. By regulating the JAK/STAT3 and PI3K/Akt signaling pathways, CAF encourages the growth and invasiveness of TCSCs

Candidate Homo sapiens genes, from OCR of the figure and alias matching: TAM, SIRPA, CCL2, CCL15, CSF1, TLR2, WNT1, WNT3A, IL6, SIGLEC15, CD47, STAT3
